MNXR202250: reaction in the MetaNetX namespace

Reaction: S-adenosyl-L-homocysteine (MNXM1102167) + H(+) (MNXM1) + 5-methoxytryptamine (MNXM6360) = S-adenosyl-L-methionine (MNXM1363767) + serotonin (MNXM357)
Mass and charge balanced.

The same reaction in each source database:
- Rhea 75271: serotonin + S-adenosyl-L-methionine = 5-methoxytryptamine + S-adenosyl-L-homocysteine + H(+)
